Kinetic measurements of one enzymatic reaction
Mycobacterium tuberculosis: galactofuranosylgalactofuranosylrhamnosyl-N-acetylglucosaminyl-diphospho-decaprenol beta-1,5/1,6-galactofuranosyltransferase (EC 2.4.1.288), glfT2 (O53585). Source: Expression, purification and characterisation of soluble GlfT and the identification of a novel galactofuranosyltransferase Rv3782 involved in priming GlfT-mediated galactan polymerisation in Mycobacterium tuberculosis (PMID 18248822).
  forward direction

Reaction: GlfT + UDP-beta-D-galactofuranose <-> Enzyme-ligand complex (SABIO-RK)